Rap guanine nucleotide exchange factor 3
KEGG ortholog K08014
Symbol: RAPGEF3, EPAC1

Pathways:
* Rap1 signaling pathway (map04015)
* cAMP signaling pathway (map04024)
* Phospholipase D signaling pathway (map04072)
* Hormone signaling (map04081)
* Adrenergic signaling in cardiomyocytes (map04261)
* Leukocyte transendothelial migration (map04670)
* Long-term potentiation (map04720)
* Serotonergic synapse (map04726)

Genes in model organisms:
* Homo sapiens (human): RAPGEF3
* Mus musculus (house mouse): Rapgef3
* Rattus norvegicus (rat): Rapgef3
* Danio rerio (zebrafish): rapgef3

References:
* Gloerich M and Bos JL. Epac: defining a new mechanism for cAMP action. Annu Rev Pharmacol Toxicol 50:355-75 (2010) doi:10.1146/annurev.pharmtox.010909.105714
* Kawasaki H et al. A family of cAMP-binding proteins that directly activate Rap1. Science 282:2275-9 (1998) PMID:9856955
